KANK3 (Homo sapiens): relations recorded in Comparative Toxicogenomics Database
Gene-to-gene relations here were derived automatically, often by joining two papers through a shared chemical. They need not mean that one gene acts on the other.

KANK3 has its expression controlled by NOG [PMID 27188386]; TGFB1 [PMID 30165855].
KANK3 is affected by 17beta-estradiol [PMID 30165855]; Arsenic [PMID 25304211]; Delta(9)-tetrahydrocannabinol [PMID 29691375]; Licochalcone B [PMID 33647349]; N-Nitrosopyrrolidine [PMID 32234424]; S-(1,2-dichlorovinyl)-L-cysteine [PMID 35811015]; aflatoxin B1 [PMID 19770486, 21641981, 22100608]; benzo[a]pyrene [PMID 19770486, 22228805, 27901495, 32234424]; bisphenol A [PMID 25181051, 30816183, 31715268, 32145629, 32528016]; cisplatin [PMID 27392435]; dorsomorphin [PMID 27188386]; entinostat [PMID 26272509, 27188386]; iron dichloride [PMID 35984750]; lipopolysaccharide [PMID 35811015]; valproic acid [PMID 23179753, 25979313, 28001369, 29154799].